Kcns1-Kcnb2 complex
Organism: Mus musculus
Source: CORUM 5.0

Subunits:
1. Kcnb2
2. Kcns1